EC 4.2.1.65: 3-cyanoalanine hydratase

Class: Lyases (EC 4.-.-.-) > Carbon-oxygen lyases (EC 4.2.-.-) > Hydro-lyases (EC 4.2.1.-)
Reaction catalysed:
- L-asparagine = 3-cyano-L-alanine + H2O
Rhea reactions: L-asparagine = 3-cyano-L-alanine + H2O (RHEA:15385)

Swiss-Prot proteins (4 in 3 organisms):
- Arabidopsis thaliana (Mouse-ear cress): NIT4 (P46011)
- Lupinus angustifolius (Narrow-leaved blue lupine): NIT4A (Q5QGZ8), NIT4B (Q3LRV4)
- Nicotiana tabacum (Common tobacco): NIT4A (Q42965)
